Reaction: benzoyl-CoA (MNXM1363941) + H2O (WATER) = H(+) (MNXM1) + benzoate (MNXM217) + CoA (MNXM727276)
Mass and charge balanced.

The same reaction in each source database:
- MetaCyc: benzoyl-CoA + H2O => H+ + benzoate + coenzyme A
- SABIO-RK: H2O + Benzoyl-CoA = Coenzyme A + Benzoate
- ModelSEED: H2O + Benzoyl-CoA = CoA + H+ + Benzoate

Names: RXN-2005.c; RXN-2005.x; RXN-2005; rxn1099_m; rxn1099_p; 4-hydroxybenzoyl-CoA thioesterase
EC numbers: 3.1.2.23 (4-hydroxybenzoyl-CoA thioesterase)
Source identifiers: MetaCyc RXN-2005, SABIO-RK 12792, ModelSEED rxn23759, ModelSEED rxn23760, ModelSEED rxn33321, ModelSEED rxn33322
MetaNetX MNXR121609
